One subsystem of rhto, a genome-scale metabolic model of Rhodotorula toruloides: 20 reactions and 14 genes.

reaction | equation | compartment | EC | gene rule | PMID
aldehyde dehydrogenase (3-aminopropanal, NAD) | 3-aminopropanal + H2O + NAD → beta-alanine + 2 H+ + NADH | cytoplasm | 1.2.1.3 | RHTO0S_21e01882g or RHTO_04310 or RHTO_04425 or RHTO_05680 or RHTO_05838 | -
aldehyde dehydrogenase (acetaldehyde, NADP) | acetaldehyde + H2O + NADP(+) → acetate + 2 H+ + NADPH | cytoplasm | 1.2.1.4 | RHTO_04310 or RHTO_04425 or RHTO_05838 | -
aldehyde dehydrogenase (acetylaldehyde, NAD) | acetaldehyde + H2O + NAD → acetate + 2 H+ + NADH | mitochondrion | 1.2.1.5 | RHTO_02062 or RHTO_04310 or RHTO_04425 or RHTO_05838 | -
aldehyde dehydrogenase (acetylaldehyde, NADP) | acetaldehyde + H2O + NADP(+) → acetate + 2 H+ + NADPH | mitochondrion | 1.2.1.5 | RHTO_02062 or RHTO_04310 or RHTO_04425 or RHTO_05838 | -
aldehyde dehydrogenase (indole-3-acetaldehyde, NAD) | H2O + indol-3-ylacetaldehyde + NAD → 2 H+ + indole-3-acetate + NADH | mitochondrion | 1.2.1.5 | RHTO_02062 or RHTO_04310 or RHTO_04425 or RHTO_05838 | -
aldehyde dehydrogenase (indole-3-acetaldehyde, NADP) | H2O + indol-3-ylacetaldehyde + NADP(+) → 2 H+ + indole-3-acetate + NADPH | cytoplasm | 1.2.1.4 | RHTO_04310 or RHTO_04425 or RHTO_05838 | -
aldehyde dehydrogenase (indole-3-acetaldehyde, NADP) | H2O + indol-3-ylacetaldehyde + NADP(+) → 2 H+ + indole-3-acetate + NADPH | mitochondrion | 1.2.1.5 | RHTO_02062 or RHTO_04310 or RHTO_04425 or RHTO_05838 | -
aldehyde dehydrogenase (phenylacetaldehyde, NAD) | H2O + NAD + phenylacetaldehyde → 2 H+ + NADH + phenylacetic acid | cytoplasm | 1.2.1.3 | RHTO_04310 or RHTO_04425 or RHTO_05838 | -
Aminobutyraldehyde dehydrogenase | 4-aminobutanal + H2O + NAD → gamma-aminobutyrate + 2 H+ + NADH | mitochondrion | 1.2.1.5 | RHTO_02062 or RHTO_04310 or RHTO_04425 or RHTO_05838 | -
ATP phosphoribosyltransferase | ATP + PRPP → 5-phosphoribosyl-ATP + diphosphate | cytoplasm | 2.4.2.17 | RHTO_07750 | -
phosphoribosyl-ATP pyrophosphatase | 5-phosphoribosyl-ATP + H2O → 1-(5-phosphoribosyl)-5'-AMP + diphosphate + H+ | cytoplasm | 1.1.1.23, 3.5.4.19, 3.6.1.31 | RHTO_00514 or RHTO_00518 | -
phosphoribosyl-AMP cyclohydrolase | 1-(5-phosphoribosyl)-5'-AMP + H2O → 1-(5-phospho-D-ribosyl)-5-[(5-phospho-D-ribosylamino)methylideneamino]imidazole-4-carboxamide | cytoplasm | 1.1.1.23, 3.5.4.19, 3.6.1.31 | RHTO_00514 or RHTO_00518 | -
1-(5-phosphoribosyl)-5-[(5-phosphoribosylamino)methylideneamino)imidazole-4-carboxamide isomerase | 1-(5-phospho-D-ribosyl)-5-[(5-phospho-D-ribosylamino)methylideneamino]imidazole-4-carboxamide → 5-[(5-phospho-1-deoxy-D-ribulos-1-ylamino)methylideneamino]-1-(5-phospho-D-ribosyl)imidazole-4-carboxamide | cytoplasm | 5.3.1.16 | RHTO_00551 | -
Imidazole-glycerol-3-phosphate synthase | 5-[(5-phospho-1-deoxy-D-ribulos-1-ylamino)methylideneamino]-1-(5-phospho-D-ribosyl)imidazole-4-carboxamide + L-glutamine → AICAR + D-erythro-1-(imidazol-4-yl)glycerol 3-phosphate + H+ + L-glutamate | cytoplasm | 2.4.2.-, 4.1.3.- | RHTO_00280 | -
imidazoleglycerol-phosphate dehydratase | D-erythro-1-(imidazol-4-yl)glycerol 3-phosphate → 3-(imidazol-4-yl)-2-oxopropyl dihydrogen phosphate + H2O | cytoplasm | 4.2.1.19 | RHTO_02077 | -
histidinol-phosphate transaminase | 3-(imidazol-4-yl)-2-oxopropyl dihydrogen phosphate + L-glutamate → 2-oxoglutarate + L-histidinol phosphate | cytoplasm | 2.6.1.9 | RHTO_06254 | -
histidinol-phosphatase | H2O + L-histidinol phosphate → L-histidinol + phosphate | cytoplasm | 3.1.3.15 | RHTO_06924 | -
histidinol dehydrogenase | H2O + L-histidinol + 2 NAD → 3 H+ + L-histidine + 2 NADH | cytoplasm | 1.1.1.23, 3.5.4.19, 3.6.1.31 | RHTO_00514 or RHTO_00518 | -
acetaldehyde dehydrogenase | acetaldehyde + H2O + NAD → acetate + H+ + NADH | cytoplasm | 1.2.1.3 | RHTO0S_21e01882g or RHTO_02062 or RHTO_04310 or RHTO_04425 or RHTO_05680 or RHTO_05838 | -
raffinose invertase | raffinose → D-fructose + melibiose | extracellular | 5.3.1.16 | RHTO_00551 | -

Genes: RHTO_00551, RHTO0S_21e01882g, RHTO_04310, RHTO_04425, RHTO_05680, RHTO_05838, RHTO_02062, RHTO_07750, RHTO_00514, RHTO_00518, RHTO_06924, RHTO_06254, RHTO_00280, RHTO_02077

Subsystem: Histidine metabolism